Kinase: CSNK1E (casein kinase 1 epsilon)
Organism: Homo sapiens
Source: PhosphoSitePlus kinase-substrate dataset
Notation: residue and position, then seven residues on each side, with modifiable residues in lower case

Substrates (22):
- NR3C2 (nuclear receptor subfamily 3 group C member 2): T800 LPLEDQItLIQYSWM in Hormone_recep (in vivo)
- CTNND1 (catenin delta 1): S268 PQVRVGGssVDLHRF (in vivo); S268 PQVRVGGssVDLHRF (in vitro)
- FUS (FUS DNA/RNA binding protein): S182 GNYGQDQssMSSGGG (in vivo)
- TRPM4 (transient receptor potential cation channel subfamily M member 4): S839 GLSGGGGsLASGGPG in Ion_trans (in vivo)
- EIF4EBP1 (eukaryotic translation initiation factor 4E binding protein 1): T41 ysttPGGtLFsttPG in eIF_4EBP (in vivo and in vitro); T50 FsttPGGtRIIyDRk in eIF_4EBP (in vivo and in vitro)
- TRAF3 (TNF receptor associated factor 3): Y446 SLYSQPFyTGYFGYK (in vivo); S349 QNWEEADsMkSSVEs (in vivo and in vitro); Y116 EILALQIyCRNESRG (in vivo)
- PRKD2 (protein kinase D2): S244 sssSssAssyTGRPI (in vivo and in vitro)
- SNAI1 (snail family transcriptional repressor 1): S104 GkGsQPPsPPsPAPs (in vitro); S107 sQPPsPPsPAPssFS (in vitro)
- RAD17 (RAD17 checkpoint clamp loader component): T681 EDyEsDGt_______ (in vitro)
- FZD6 (frizzled class receptor 6): S648 sVSESARsEGRIsPK (in vivo)
- CSNK1E (casein kinase 1 epsilon): S323 RMGQLrGsAtRALPP (in vivo); T407 sRIPAsQtsVPFDHL (in vivo); S408 RIPAsQtsVPFDHLG (in vivo); S368 NtsPRAIsRVDRERK (in vivo); S405 EVsRIPAsQtsVPFD (in vivo); T334 ALPPGPPtGAtANRL (in vivo); T337 PGPPtGAtANRLrsA (in vivo); T325 GQLrGsAtRALPPGP (in vivo)
- CDH1 (cadherin 1): S844 GsGsEAAsLSsLNsS in CADH_Y-type_LIR (in vivo)
- SNCA (synuclein alpha): T64 EktkEQVtNVGGAVV in Synuclein (in vivo)
- CTNNB1 (catenin beta 1): S45 GATtTAPsLsGkGNP (in vivo)
- PER2 (period circadian regulator 2): S662 ALPGKAEsVAsLTsQ (in vivo and in vitro); S668 EsVAsLTsQCsYSST (in vivo); S665 GKAEsVAsLTsQCsY (in vivo); S480 PVPHSGSsGYGSLGS (in vivo and in vitro)
- NCOA3 (nuclear receptor coactivator 3): S102 VQkADVssTGQGVID (in vivo and in vitro)
- DVL2 (dishevelled segment polarity protein 2): S143 FHPNVSssHENLEPE in Dishevelled (in vivo and in vitro); T224 MSRFssStEQSsASR in Dishevelled (in vivo and in vitro)
- LRP6 (LDL receptor related protein 6): S1420 YVVHGPAsVPLGYVP (in vitro); S1431 GYVPHPSsLSGSLPG (in vitro); S1490 AILNPPPsPAtERsH (in vivo)
- TARDBP (TAR DNA binding protein): S379 NSYsGsNsGAAIGWG (in vivo and in vitro); S410 ssMDskssGWGM___ (in vivo and in vitro); S403 GFNGGFGssMDskss (in vivo and in vitro); S404 FNGGFGssMDskssG (in vivo and in vitro); S409 GssMDskssGWGM__ (in vivo and in vitro)
- APC (APC regulator of Wnt signaling pathway): S1279 sRCSSLssLSSAEDE in APC_r (in vivo); S1392 sRCTsVSsLDsFESR in APC_r (in vivo)
- YAP1 (Yes1 associated transcriptional regulator): S400 SRDEstDsGLsMsSy (in vivo and in vitro); S403 EstDsGLsMsSySVP (in vivo and in vitro)
- DVL3 (dishevelled segment polarity protein 3): S311 EINFENMsNDDAVRV in PDZ (in vivo); S633 GPAASEHsHRsHHsL in Dsh_C (in vivo); S639 HsHRsHHsLAssLRS in Dsh_C (in vivo); S612 sDHttRssLRGPRER in Dsh_C (in vivo); S642 RsHHsLAssLRSHHT in Dsh_C (in vivo); S636 ASEHsHRsHHsLAss in Dsh_C (in vivo); S611 EsDHttRssLRGPRE in Dsh_C (in vivo); S643 sHHsLAssLRSHHTH in Dsh_C (in vivo); S280 DGGIYIGsIMkGGAV in PDZ (in vivo)
